CellML model, repository Chaste/cellml: McAllister-Noble-Tsien Purkinje Fibre Model 1975

Publication: PMID 1185607

This is a code and units checked version of the model including two variants - A and B - with different formulations for the transient chloride current r gate. The kinetics for this gate in Model B come from an extensive study by Fozzard and Hiraoka. Results using model A are very dependent on initial conditions. Model B has a notch which is less frequency labile than that of model A. This is model B. The model runs in both OpenCell and COR to replicate the published results. The units have been checked and are consistent.
Following Denis Noble's 1962 model of cardiac action potentials in Purkinje fibres, the next significant development in cardiac membrane modelling occurred when R.E. McAllister, D. Noble and R.W. Tsien (1975) published a paper which formulated new ionic current equations based on new experimental data. The description of the kinetics of the currents is still based on the Hodgkin-Huxley formalism, but the currents themselves incorporate some significant new changes, and the total ionic current is broken down into nine discrete, individual ionic fluxes (see the figure below).
The complete original paper reference is cited below:
Reconstruction of the Electrical Activity of Cardiac Purkinje Fibres, McAllister, R.E. Noble, D. and Tsien, R.W. 1975, Journal of Physiology, 251, 1-59. PubMed ID: 1185607

Component membrane
  values: V = -78.0414 millivolt, C = 10 microF per cm2
  d(V)/dtime = (-(i_Na + i_si + i_K2 + i_x1 + i_x2 + i_qr + i_K1 + i_Na_b + i_Cl_b)) / C
Component fast_sodium_current
  values: E_Na = 40 millivolt, g_Na = 150 milliS per cm2
  i_Na = g_Na * m^3 * h * (V - E_Na)
Component fast_sodium_current_m_gate
  values: m = 0.0256685
  alpha_m = 1 * (V + 47) / (1 - exp((-(V + 47)) / 10))
  beta_m = 40 * exp((-0.056) * (V + 72))
  d(m)/dtime = alpha_m * (1 - m) - beta_m * m
Component fast_sodium_current_h_gate
  values: h = 0.786564
  alpha_h = 0.0085 * exp((-0.184) * (V + 71))
  beta_h = 2.5 / (exp((-0.082) * (V + 10)) + 1)
  d(h)/dtime = alpha_h * (1 - h) - beta_h * h
Component secondary_inward_current
  values: g_si = 0.8 milliS per cm2, g_si_ = 0.04 milliS per cm2, g_si_mult = 1, E_si = 70 millivolt
  i_si = g_si_mult * (g_si * d * f * (V - E_si) + g_si_ * d1 * (V - E_si))
Component secondary_inward_current_d_gate
  values: d = 0.00293135
  alpha_d = 0.002 * (V + 40) / (1 - exp((-0.1) * (V + 40)))
  beta_d = 0.02 * exp((-0.0888) * (V + 40))
  d(d)/dtime = alpha_d * (1 - d) - beta_d * d
Component secondary_inward_current_f_gate
  values: f = 0.808739
  alpha_f = 0.000987 * exp((-0.04) * (V + 60))
  beta_f = 0.02 / (exp((-0.087) * (V + 26)) + 1)
  d(f)/dtime = alpha_f * (1 - f) - beta_f * f
Component secondary_inward_current_d1_gate
  d1 = 1 / (1 + exp((-0.15) * (V + 40)))
Component pacemaker_potassium_current
  values: E_K = -110 millivolt
  i_K2 = I_K2 * s
  I_K2 = 2.8 * (exp((V - E_K) / 25) - 1) / (exp((V + 60) / 12.5) + exp((V + 60) / 25))
Component pacemaker_potassium_current_s_gate
  values: s = 0.75474, E_s = -52 millivolt
  alpha_s = 0.001 * (V - E_s) / (1 - exp((-0.2) * (V - E_s)))
  beta_s = 5e-05 * exp((-0.067) * (V - E_s))
  d(s)/dtime = alpha_s * (1 - s) - beta_s * s
Component plateau_potassium_current1
  i_x1 = x1 * I_x1
  I_x1 = 1.2 * (exp((V + 95) / 25) - 1) / exp((V + 45) / 25)
Component plateau_potassium_current1_x1_gate
  values: x1 = 0.0203029
  alpha_x1 = 0.0005 * exp((V + 50) / 12.1) / (1 + exp((V + 50) / 17.5))
  beta_x1 = 0.0013 * exp((-(V + 20)) / 16.67) / (1 + exp((-(V + 20)) / 25))
  d(x1)/dtime = alpha_x1 * (1 - x1) - beta_x1 * x1
Component plateau_potassium_current2
  values: g_x2 = 25 microA per cm2
  i_x2 = x2 * I_x2
  I_x2 = g_x2 + 25 + 1 * 0.385 * V
Component plateau_potassium_current2_x2_gate
  values: x2 = 0.0176854
  alpha_x2 = 0.000127 * 1 / (1 + exp((-(V + 19)) / 5))
  beta_x2 = 0.0003 * exp((-(V + 20)) / 16.67) / (1 + exp((-(V + 20)) / 25))
  d(x2)/dtime = alpha_x2 * (1 - x2) - beta_x2 * x2
Component transient_chloride_current
  values: E_Cl = -70 millivolt, g_qr = 2.5 milliS per cm2
  i_qr = g_qr * q * r * (V - E_Cl)
Component transient_chloride_current_q_gate
  values: q = 3.11286
  alpha_q = 0.008 * V / (1 - exp((-0.1) * V))
  beta_q = 0.08 * exp((-0.0888) * V)
  d(q)/dtime = alpha_q * (1 - q) - beta_q * q
Component transient_chloride_current_r_gate
  values: r = 0.135001
  alpha_r = 3.3e-05 * exp((-V) / 17)
  beta_r = 0.033 / (exp((-(V + 30)) / 8) + 1)
  d(r)/dtime = alpha_r * (1 - r) - beta_r * r
Component time_independent_outward_current
  values: E_K1 = -30 millivolt
  i_K1 = I_K2 / 2.8 + 0.2 * (V - E_K1) / (1 - exp((-(V - E_K1)) / 25))
Component sodium_background_current
  values: g_Nab = 0.105 milliS per cm2
  i_Na_b = g_Nab * (V - E_Na)
Component chloride_background_current
  values: g_Clb = 0.01 milliS per cm2
  i_Cl_b = g_Clb * (V - E_Cl)